Organism: Homo sapiens
Source: DisGeNet, disease

Members (19):
- AHI1, BCL2, CCL2, CP, CRX, CX3CR1, GDNF, IFT80, NMNAT1, NRL, PDE6B, RAX2, RDH12, RHO, RPE65, RPGR, RPGRIP1L, SLC1A1, SOD1

Category: Retinal Degeneration